Pathway: tetrahydrofolate biosynthesis
Organism: Zea mays (Maize)

Class: Cofactor biosynthesis

Sub-pathway: 5,6,7,8-tetrahydrofolate from 7,8-dihydrofolate
Step 1 of 1: Bifunctional dihydrofolate reductase-thymidylate synthase, gene DRTS, UniProt O81395, EC 1.5.1.3, 2.1.1.45
  (6S)-5,6,7,8-tetrahydrofolate + NADP(+) = 7,8-dihydrofolate + NADPH + H(+) [RHEA:15009]
  dUMP + (6R)-5,10-methylene-5,6,7,8-tetrahydrofolate = 7,8-dihydrofolate + dTMP [RHEA:12104]
  Function: Bifunctional enzyme. Involved in de novo dTMP biosynthesis. Key enzyme in folate metabolism. Can play two different roles depending on the source of dihydrofolate: de novo synthesis of tetrahydrofolate or recycling of the dihydrofolate released as one of the end products of the TS catalyzed reaction. Catalyzes an essential reaction for de novo glycine and purine synthesis, DNA precursor synthesis, and for the conversion of dUMP to dTMP (By similarity).
